D-glycerate (Homo sapiens): relations recorded in HumanCyc
The pairs below are inferred automatically from reactions and complexes. Any citations are for those, not for the pair itself.

D-glycerate is produced from 2-O-(6-phospho-alpha-D-mannosyl)-D-glycerate.
D-glycerate is used to produce 3-hydroxypyruvate; 3-phosphonato-D-glycerate(3-) [PMID 216417, 2537226, 6252205, 16753811, 20949620].